Phenacetin
Callitrichinae sp., Comparative Toxicogenomics Database, MeSH D010615

Interactions in context:
- CYP1A2 protein affects the metabolism of Phenacetin (PMID 15766918)
